ACVRL1: pathway-derived functional interactions
Reactome functional interaction network. Organism: Homo sapiens.

ACVRL1 acts on [activation, same complex, shared input] PPP1CA.
ACVRL1 inhibits (-) [inhibition, same complex, shared input] CAV1.
ACVRL1 is acted on by [activation] SMAD7.
ACVRL1 is acted on by [expression control] CTCF, CTCFL, EP300, GATA2.
ACVRL1 is functionally linked, without direction, to [activation, inhibition] SMAD1, SMAD5, SMAD9.
ACVRL1 is functionally linked, without direction, to [same complex, same reaction, shared input] ENG, TGFB1, TGFBR1, TGFBR2.
ACVRL1 is functionally linked, without direction, to [same complex, shared input] ACVR2A, ACVR2B, BMP10, BMPR2, FKBP1A, GDF2, INHBA, TGFB3.
ACVRL1 is functionally linked, without direction, to [same complex] CSNK2B.